2-hydroxyisobutanoyl-CoA mutase large subunit
KEGG ortholog K20906
Symbol: hcmA
EC: 5.4.99.64

Functional classification
- KEGG Orthology (KO) > Not Included in Pathway or Brite > Unclassified: metabolism > Enzymes with EC numbers
- Enzymes > 5. Isomerases > 5.4  Intramolecular transferases > 5.4.99  Transferring other groups > 5.4.99.64  2-hydroxyisobutanoyl-CoA mutase

Cross-references
- COG: COG1884

References
- Yaneva N et al. Bacterial acyl-CoA mutase specifically catalyzes coenzyme B12-dependent isomerization of 2-hydroxyisobutyryl-CoA and (S)-3-hydroxybutyryl-CoA. J Biol Chem 287:15502-11 (2012) doi:10.1074/jbc.M111.314690
